GPR45 (G protein-coupled receptor 45)
Signalling relations curated in SPIKE. Organism: Homo sapiens.

- Interacts with: NCK1 [PMID 17474147]; FYN [PMID 17474147]; ABL1 [PMID 17474147]